Candidate Homo sapiens genes, from OCR of the figure and alias matching: MOB4, MST1, MOB2, STK38, LATS2

Caption: Co-regulation of Hippo and Hippo-like signaling pathways by Mob family proteins. Metazoans are equipped with two classes of NDR kinases, Tricornered- and Warts/LATS kinases. Mob family proteins have potential to balance the activities of these two classes of kinases in three ways (noted by balance icons). This pathway schematic is based on evidence from fly and mammalian literature, as discussed in the text. (A) As a STRIPAK component, Mob4/Phocein antagonizes Hippo/MST1/2 kinase activation. In balance with Salvador/Sav1 and Tao1, Mob4/Phocein determines Hippo/MST1/2 kinase activity. (B) The phosphorylation status of Class I Mob proteins alters their affinity for their NDR kinase partners. Non-phosphorylated Mob1 binds a human Tricornered-like kinase (STK38/STK38L) but not the Warts/LATS kinase (LATS1/2). Upon phosphorylation, Mob1 undergoes an activating allosteric transition that results in increased affinity for both Warts and Tricornered classes of NDR kinases. (C) Tricornered and Tricornered-like kinases bind both Class I and II Mob proteins. The effect of Mob2-binding to Tricornered-like kinases is unclear, with reports ascribing activating as well as inhibitory roles. Class II Mobs compete with Class I Mobs for binding to Tricornered-like kinases. In addition to Hippo, other STE20 kinases function upstream of NDR family kinases (Happyhour/MAP4K3, Misshapen/TNIK, GckIII/MST3/4), but it is not known whether they directly phosphorylate Mob family proteins.
Paper: Mob Family Proteins: Regulatory Partners in Hippo and Hippo-Like Intracellular Signaling Pathways. Juan Carlos Duhart, et al. Front Cell Dev Biol. 2020;8:161. PMC7096357, F1
Pathway figure: Co-regulation of Hippo and Hippo-like signaling pathways by Mob family proteins
